Mechanistic cycle for silyl-mediated cross-coupling
Silyl Radical Activation of Alkyl Halides in Metallaphotoredox Catalysis: A Unique Pathway for Cross-Electrophile Coupling. Patricia Zhang, et al. J Am Chem Soc. ;138(26):8084-8087. PMC5103281, F2

Candidate Homo sapiens genes, from OCR of the figure and alias matching: SET, AR, ALK
